Autocrine/paracrine role of IFNs on QRFP expression in a state of obesity
Pyroglutamylated RF-amide Peptide (QRFP) Gene Is Regulated by Metabolic Endotoxemia. Christian Jossart, et al. Mol Endocrinol. 2014 Jan;28(1):65-79. PMC5426650, Figure 8

Autocrine/paracrine role of IFNs on QRFP expression in a state of obesity. In ME, LPS activates TLR-4 and its TRIF-dependent pathway leading to the production of IFN-β by macrophages. The activation of this signaling pathway directly down-regulates QRFP mRNA. Possible autocrine stimulation of macrophages by IFN-β by PI3K- and p38-dependent pathways down-regulates QRFP protein and mRNA. Stimulation of macrophages by Th1 cytokine IFN-γ down-regulates QRFP protein and mRNA by an ERK1/2-dependent pathway. In adipocytes, LPS-induced IFN-β secreted from macrophages also down-regulates QRFP mRNA in a PI3K- and p38-dependent manner. The media were harvested and filtered, and antibodies were added. Thirty or 300 U/mL of IFN-β neutralizing antibody (IFN-β Ab) or 1.827 μg/mL rabbit IgG (IgG) were used. Media were put on 3T3–L1 adipocytes for 24 hours (n = 6 for this experience). Data are shown as fold change relative to untreated medium (complete DMEM) set to 1. All data were normalized to β-actin mRNA. *, P < .05; **, P < .01; ***, P < .001 vs vehicle (Veh); #, P < .05 vs IgG; ##, P < .01; ###, P < .001 vs IFN-β alone (n = 3).

Text mining of the figure suggests these Homo sapiens genes: PIK3R3, PIK3CG, IRF6, TLR4, NELFCD, IFNGR1, MAPK3, QRFP, PIK3CB, PIK3CD, MAPK13, MAPK1, IFNAR1, IFNB1, PIK3CA, MAPK11, PIK3R6, PIK3R4, MAPK14, PIK3R5, MAPK12
